A compound

[Properties]
* Formula: C41H58O2
* Exact mass: 582.4437
* Mol weight: 582.90

[Reactions]
* Spheroidene + 2 Oxygen + 4 Reduced ferredoxin + 4 H+ <=> this compound + 3 H2O + 4 Oxidized ferredoxin (R07537, EC 1.14.15.9)
* this compound + H2O <=> Hydroxyspheroidenone (R07539, EC 4.2.1.131)

[Pathways]
* Carotenoid biosynthesis (map00906)
* Metabolic pathways (map01100)
* Biosynthesis of secondary metabolites (map01110)

[Classification]
* Lipids > PR  Prenol lipids > PR01 Isoprenoids > PR0107 C40 isoprenoids (tetraterpenes)
* Secondary metabolites in pathway maps [br08011.html] > Biosynthetic pathways and modules of secondary metabolites

The compound described above: Spheroidenone
KEGG compound C15903
Also called: Spheroiden-2-one

[Cross-references]
* CAS: 13836-70-9
* PubChem: 47205222
* ChEBI: 62480
* LIPIDMAPS: LMPR01070121
* KNApSAcK: C00000914
* J-GLOBAL: J13.216K
